S-(1,2-Dichlorovinyl)glutathione
KEGG compound C14868
Also called: DCVG

## Properties
- Formula: C12H17Cl2N3O6S
- Exact mass: 401.0215
- Mol weight: 402.25

## Reactions
- Trichloroethene + Glutathione <=> S-(1,2-Dichlorovinyl)glutathione + Hydrochloric acid (R07100, EC 2.5.1.18)

## Pathways
- Metabolism of xenobiotics by cytochrome P450 (map00980)

## Cross-references
- PubChem: 17395866
- NIKKAJI: J1.095.308A
